Organism: Escherichia coli O7:K1 (strain IAI39 / ExPEC)

Member: L-rhamnose mutarotase, gene rhaM (ECIAI39_3096), UniProt B7NUA7, EC 5.1.3.32
  alpha-L-rhamnose = beta-L-rhamnose [RHEA:25584]
  Location: Cytoplasm
  Function: Involved in the anomeric conversion of L-rhamnose.
  Evidence for the pathway: by sequence model

Pathway: L-rhamnose metabolism (carbohydrate metabolism) in Escherichia coli O7:K1 (strain IAI39 / ExPEC).
